Reaction: 1,2-Diacyl-sn-glycerol(20:5(5Z,8Z,11Z,14Z,17Z)/20:5(5Z,8Z,11Z,14Z,17Z)) + Phosphatidylethanolamine(16:1(9Z)/20:5(5Z,8Z,11Z,14Z,17Z)) = Triacylglycerol (20:5(5Z,8Z,11Z,14Z,17Z)/20:5(5Z,8Z,11Z,14Z,17Z)/20:5(5Z,8Z,11Z,14Z,17Z)) + a 1-acyl-sn-glycero-3-phosphoethanolamine (n-C16:1)
Not balanced or not checked.

The same reaction in each source database:
- BiGG: 1-Acyl-sn-glycero-3-phosphoethanolamine (n-C16:1) + Triacylglycerol (20:5(5Z,8Z,11Z,14Z,17Z)/20:5(5Z,8Z,11Z,14Z,17Z)/20:5(5Z,8Z,11Z,14Z,17Z)) = 1,2-Diacyl-sn-glycerol(20:5(5Z,8Z,11Z,14Z,17Z)/20:5(5Z,8Z,11Z,14Z,17Z)) + Phosphatidylethanolamine(16:1(9Z)/20:5(5Z,8Z,11Z,14Z,17Z))

Names: Phospholipid: diacylglycerol acyltransferase (20:5(5Z,8Z,11Z,14Z,17Z)/20:5(5Z,8Z,11Z,14Z,17Z)/20:5(5Z,8Z,11Z,14Z,17Z))

Source identifiers: BiGG PLDAGAT_EPA_EPA_EPA_PE_11_c
MetaNetX MNXR161125
